# cyclohexadieny/prephenate dehydrogenase / 3-phosphoshikimate 1-carboxyvinyltransferase
KEGG ortholog K24018
EC: 1.3.1.43, 1.3.1.12, 2.5.1.19

Reactions catalysed
L-Arogenate + NAD+ <=> L-Tyrosine + CO2 + NADH + H+ (R00732)
Prephenate + NAD+ <=> 3-(4-Hydroxyphenyl)pyruvate + CO2 + NADH + H+ (R01728)
Phosphoenolpyruvate + Shikimate 3-phosphate <=> Orthophosphate + 5-O-(1-Carboxyvinyl)-3-phosphoshikimate (R03460)

Pathways
Phenylalanine, tyrosine and tryptophan biosynthesis (map00400)
Novobiocin biosynthesis (map00401)
Metabolic pathways (map01100)
Biosynthesis of secondary metabolites (map01110)
Biosynthesis of amino acids (map01230)

Modules
Shikimate pathway, phosphoenolpyruvate + erythrose-4P => chorismate (M00022)
Tyrosine biosynthesis, chorismate => arogenate => tyrosine (M00040)

Functional classification
Enzymes > 1. Oxidoreductases > 1.3  Acting on the CH-CH group of donors > 1.3.1  With NAD+ or NADP+ as acceptor > 1.3.1.12  prephenate dehydrogenase
Enzymes > 1. Oxidoreductases > 1.3  Acting on the CH-CH group of donors > 1.3.1  With NAD+ or NADP+ as acceptor > 1.3.1.43  arogenate dehydrogenase
Enzymes > 2. Transferases > 2.5  Transferring alkyl or aryl groups, other than methyl groups > 2.5.1  Transferring alkyl or aryl groups, other than methyl groups (only sub-subclass identified to date) > 2.5.1.19  3-phosphoshikimate 1-carboxyvinyltransferase

Cross-references
COG: COG0287 COG0128
GO: 0047794 0008977 0003866
